MNXR192893: 15-hydroxyprostaglandin dehydrogenase (NAD(+))

Reaction: NADH + 15-dehydro-prostaglandin B1 + H(+) = prostaglandin B1 + NAD(+)
Mass and charge balanced.
Compounds:
- NADH (MNXM10; chebi:57945), C21H27N7O14P2, charge -2, SMILES NC(=O)C1=CN([C@@H]2O[C@H](COP(=O)([O-])OP(=O)([O-])OC[C@H]3O[C@@H](N4C=NC5=C4N=CN=C5N)[C@H](O)[C@@H]3O)[C@@H](O)[C@H]2O)C=CC1
- 15-dehydro-prostaglandin B1 (MNXM1132192; metacycM:CPD-22744), C20H29O4, charge -1, SMILES CCCCCC(=O)/C=C/C1=C(CCCCCCC(=O)[O-])C(=O)CC1
- H(+) (MNXM1; mnx:PROTON), H, charge 1, SMILES [H+]
- prostaglandin B1 (MNXM78287; chebi:133393), C20H31O4, charge -1, SMILES CCCCC[C@H](O)/C=C/C1=C(CCCCCCC(=O)[O-])C(=O)CC1
- NAD(+) (MNXM8; chebi:57540), C21H26N7O14P2, charge -1, SMILES NC(=O)C1=CC=C[N+]([C@@H]2O[C@H](COP(=O)([O-])OP(=O)([O-])OC[C@H]3O[C@@H](N4C=NC5=C4N=CN=C5N)[C@H](O)[C@@H]3O)[C@@H](O)[C@H]2O)=C1
EC numbers: 1.1.1.141 (15-hydroxyprostaglandin dehydrogenase (NAD(+)))

The same reaction in each source database:
- MetaCyc RXN-21137: prostaglandin B1 + NAD+ => 15-dehydro-prostaglandin B1 + NADH + H+
